Reaction: 2-oxoglutarate (MNXM1368744) [side 1] + acetate (MNXM26) [side 2] = 2-oxoglutarate (MNXM1368744) [side 2] + acetate (MNXM26) [side 1]
Mass and charge balanced. Transport between compartments.

The same reaction in each source database:
- BiGG: 2-Oxoglutarate [cytosol] + Acetate [extracellular] = Acetate [cytosol] + 2-Oxoglutarate [extracellular]
- VMH: Acetate [cytosol] + 2-Oxoglutarate [extracellular] => 2-Oxoglutarate [cytosol] + Acetate [extracellular]

Names: Major Facilitator(MFS)
EC numbers: 2.A.1.13.1
Source identifiers: BiGG r2101, VMH r2101
MetaNetX MNXR106003
